References for The Vacuolating Cytotoxin (VacA) Family (TC 1.C.9)
============================================================

Czajkowsky, D.M., H. Iwamoto, G. Szabo, T.L. Cover, and Z. Shao. (2005). Mimicry of a host anion channel by a Helicobacter pylori pore-forming toxin. Biophys. J. 89: 3093-3101.
Czajkowsky, D.M., H. Iwanoto, T.L. Cover and Z. Shao (1999). The vacuolating toxin from Helicobacter pylori forms hexameric pores in lipid bilayers at low pH. Proc. Natl. Acad. Sci. USA 96: 2001-2006.
Foegeding, N.J., R.R. Caston, M.S. McClain, M.D. Ohi, and T.L. Cover. (2016). An Overview of Helicobacter pylori VacA Toxin Biology. Toxins (Basel) 8:.
Foo, J.H., J.G. Culvenor, R.L. Ferrero, T. Kwok, T. Lithgow, and K. Gabriel. (2010). Both the p33 and p55 subunits of the Helicobacter pylori VacA toxin are targeted to mammalian mitochondria. J. Mol. Biol. 401: 792-798.
Gangwer K.A., D.J. Mushrush, D.L. Stauff, B. Spiller, M.S. McClain, T.L. Cover, D.B. Lacy. (2007). Crystal structure of the Helicobacter pylori vacuolating toxin p55 domain. Proc Natl Acad Sci U S A. 104: 16293-16298.
Gangwer, K.A., C.L. Shaffer, S. Suerbaum, D.B. Lacy, T.L. Cover, and S.R. Bordenstein. (2010). Molecular evolution of the Helicobacter pylori vacuolating toxin gene vacA. J. Bacteriol. 192: 6126-6135.
Ivie, S.E., M.S. McClain, V.J. Torres, H.M. Algood, D.B. Lacy, R. Yang, S.R. Blanke, and T.L. Cover. (2008). Helicobacter pylori VacA subdomain required for intracellular toxin activity and assembly of functional oligomeric complexes. Infect. Immun. 76: 2843-2851.
Jain, P., Z.Q. Luo, and S.R. Blanke. (2011). Helicobacter pylori vacuolating cytotoxin A (VacA) engages the mitochondrial fission machinery to induce host cell death. Proc. Natl. Acad. Sci. USA 108: 16032-16037.
Pelicic, V., J.M. Reyrat, L. Sartori, C. Pagliaccia, R. Rappuoli, J.L. Telford, C. Montecucco and E. Papini (1999). Helicobacter pylori VacA cytotoxin associated with the bacteria increases epithelial permeability independently of its vacuolating activity. Microbiology 145: 2043-2050.
Pyburn, T.M., N.J. Foegeding, C. González-Rivera, N.A. McDonald, K.L. Gould, T.L. Cover, and M.D. Ohi. (2016). Structural organization of membrane-inserted hexamers formed by Helicobacter pylori VacA toxin. Mol. Microbiol. [Epub: Ahead of Print]
Raghunathan, K., N.J. Foegeding, A.M. Campbell, T.L. Cover, M.D. Ohi, and A.K. Kenworthy. (2018). Determinants of Raft Partitioning of the Helicobacter pylori Pore-Forming Toxin VacA. Infect. Immun. 86:.
Rassow, J. and M. Meinecke. (2012). Helicobacter pylori VacA: a new perspective on an invasive chloride channel. Microbes Infect 14: 1026-1033.
Szabò, I., S. Brutsche, F. Tombola, M. Moschioni, B. Satin, J.L. Telford, R. Rappuoli, C. Montecucco, E. Papini and M. Zoratti (1999). Formation of anion-selective channels in the cell plasma membrane by the toxin VacA of Helicobacter pylori required for its biological activity. EMBO J. 18: 5517-5527.
Tombola, F., C. Carlesso, I. Szabò, M. de Bernard, J.M. Reyrat, J.L. Telford, R. Rappuoli, C. Montecucco, E. Papini and M. Zoratti (1999a). Helicobacter pylori vacuolating toxin forms anion-selective channels in planar lipid bilayers: possible implication for the mechanism of cellular vacuolation. Biophys. J. 76: 1401-1409.
Tombola, F., F. Oregna, S. Brutsche, I. Szabò, G. Del Giudice, R. Rappuoli, C. Montecucco, E. Papini and M. Zoratti (1999b). Inhibition of the vacuolating and anion channel activities of the VacA toxin of Helicobacter pylori. FEBS Lett. 460: 221-225.
Wang X., R. Wattiez, C. Paggliacia, J.L. Telford, J. Ruysschaert and V. Cabiaux (2000). Membrane topology of VacA cytotoxin from H. pylori. FEBS Lett. 481: 96-100.
Willhite, D.C. and S.R. Blanke. (2004). Helicobacter pylori vacuolating cytotoxin enters cells, localizes to the mitochondria, and induces mitochondrial membrane permeability changes correlated to toxin channel activity. Cell Microbiol 6: 143-154.
Zhang, K., H. Zhang, S. Li, G.D. Pintilie, T.C. Mou, Y. Gao, Q. Zhang, H. van den Bedem, M.F. Schmid, S.W.N. Au, and W. Chiu. (2019). Cryo-EM structures of vacuolating cytotoxin A oligomeric assemblies at near-atomic resolution. Proc. Natl. Acad. Sci. USA 116: 6800-6805.